Regulon: L20_leader regulon
Species: Thermotoga lettingae TMO
Database: RegPrecise 3
Biological process: Ribosome biogenesis
Regulator family: RF00558
Regulog: L20_leader - Thermotogales
Regulator type: RNA regulatory element
Size: 3 genes in 1 operons
Method: comparative genomics reconstruction; positions are relative to the first gene's start codon

Regulated operons:
- infC-rpmI-rplT. Element: AGAGCAAGAGGAAGC... at -84 (score 32). Genes: infC (Tlet_1347): Translation initiation factor 3; rpmI (Tlet_1348): LSU ribosomal protein L35p; rplT (Tlet_1349): LSU ribosomal protein L20p.
